One subsystem of Koduru2022 - Lactobacillus casei subsp. casei ATCC 393 (BioModels MODEL2210190001), a genome-scale metabolic model of Lacticaseibacillus casei: 5 reactions and 4 genes.

1. argininosuccinate lyase, EC 4.3.2.1
   N(omega)-(L-Arginino)succinate ⇌ L-Arginine + Fumarate  (cytoplasm)
   Genes: COBRAProtein101 [LBCZ_RS13225]

2. glutamate 5-kinase, EC 2.7.2.11
   ATP + L-Glutamate → ADP + L-Glutamate 5-phosphate  (cytoplasm)
   Genes: COBRAProtein305 [LBCZ_RS10930]

3. glutamate-5-semialdehyde dehydrogenase, EC 1.2.1.41
   L-Glutamate 5-phosphate + H+ + NADPH → L-Glutamate 5-semialdehyde + NADP+ + Phosphate  (cytoplasm)
   Genes: COBRAProtein250 [LBCZ_RS10925]

4. L-glutamate 5-semialdehyde dehydratase (spontaneous), EC 4.2.1.19
   L-Glutamate 5-semialdehyde ⇌ 1-Pyrroline-5-carboxylate + H2O + H+  (cytoplasm)

5. L-Proline:NAD+ 5-oxidoreductase, EC 1.5.1.2
   1-Pyrroline-5-carboxylate + 2 H+ + NADH → NAD+ + L-Proline  (cytoplasm)
   Genes: COBRAProtein436 [LBCZ_RS08665]

Genes: COBRAProtein101, COBRAProtein250, COBRAProtein305, COBRAProtein436

Subsystem: Arginine and proline metabolism